Pathway: fatty acid beta-oxidation
Organism: Photorhabdus laumondii subsp. laumondii (strain DSM 15139 / CIP 105565 / TT01) (Photorhabdus luminescens subsp. laumondii)

Class: Lipid metabolism

Member: 3-ketoacyl-CoA thiolase, gene fadA (plu4403), UniProt Q7MZ91, EC 2.3.1.16
  an acyl-CoA + acetyl-CoA = a 3-oxoacyl-CoA + CoA [RHEA:21564]
  Location: Cytoplasm
  Evidence for the pathway: by sequence model
Member: Fatty acid oxidation complex subunit alpha, gene fadB (plu4402), UniProt Q7MZ92, EC 4.2.1.17, 5.1.2.3, 5.3.3.8, 1.1.1.35
  a (3S)-3-hydroxyacyl-CoA + NAD(+) = a 3-oxoacyl-CoA + NADH + H(+) [RHEA:22432]
  a (3S)-3-hydroxyacyl-CoA = a (2E)-enoyl-CoA + H2O [RHEA:16105]
  a 4-saturated-(3S)-3-hydroxyacyl-CoA = a (3E)-enoyl-CoA + H2O [RHEA:20724]
  (3S)-3-hydroxybutanoyl-CoA = (3R)-3-hydroxybutanoyl-CoA [RHEA:21760]
  a (3Z)-enoyl-CoA = a 4-saturated (2E)-enoyl-CoA [RHEA:45900]
  a (3E)-enoyl-CoA = a 4-saturated (2E)-enoyl-CoA [RHEA:45228]
  Function: Involved in the aerobic and anaerobic degradation of long-chain fatty acids via beta-oxidation cycle. Catalyzes the formation of 3-oxoacyl-CoA from enoyl-CoA via L-3-hydroxyacyl-CoA. It can also use D-3-hydroxyacyl-CoA and cis-3-enoyl-CoA as substrate.
  Evidence for the pathway: by sequence model
Member: 3-ketoacyl-CoA thiolase, gene fadI (plu3201), UniProt Q7N287, EC 2.3.1.16
  an acyl-CoA + acetyl-CoA = a 3-oxoacyl-CoA + CoA [RHEA:21564]
  Location: Cytoplasm
  Function: Catalyzes the final step of fatty acid oxidation in which acetyl-CoA is released and the CoA ester of a fatty acid two carbons shorter is formed.
  Evidence for the pathway: by sequence model
Member: Fatty acid oxidation complex subunit alpha, gene fadJ (plu3200), UniProt Q7N288, EC 4.2.1.17, 5.1.2.3, 1.1.1.35
  a (3S)-3-hydroxyacyl-CoA = a (2E)-enoyl-CoA + H2O [RHEA:16105]
  a 4-saturated-(3S)-3-hydroxyacyl-CoA = a (3E)-enoyl-CoA + H2O [RHEA:20724]
  a (3S)-3-hydroxyacyl-CoA + NAD(+) = a 3-oxoacyl-CoA + NADH + H(+) [RHEA:22432]
  (3S)-3-hydroxybutanoyl-CoA = (3R)-3-hydroxybutanoyl-CoA [RHEA:21760]
  Location: Cytoplasm
  Evidence for the pathway: by sequence model
